The signalling pathway involved in gametogenesis

Organism: Plasmodium falciparum 3D7
Source: Malaria Parasite Metabolic Pathways (MPMP)

Category: Genetic Information Processing > Gametocytogenesis

Roles in the map and the genes that fill them:
- calcineurin: PF3D7_1451700 (calcineurin subunit B)
- CDC20: PF3D7_1026400 (cell division cycle protein 20 homolog, putative)
- CDPK4 (EC 2.7.11.1): PF3D7_0717500 (calcium-dependent protein kinase 4, CDPK4)
- CITH: PF3D7_1474900 (trailer hitch homolog, putative)
- DOZI (EC 3.6.4.13): PF3D7_0320800 (ATP-dependent RNA helicase DDX6)
- FACT-L: PF3D7_0517400 (FACT complex subunit SPT16, putative)
- GCa (EC 4.6.1.2): PF3D7_1138400 (guanylyl cyclase alfa Gca)
- Map-2 (EC 2.7.11.24): PF3D7_1113900 (mitogen-activated protein kinase 2)
- PDEd (EC 3.1.4.17): PF3D7_1470500 (cgmp-specific 3',5'-cyclic phosphodiesterase delta, putative)
- PI4K (EC 2.7.1.67): PF3D7_0509800 (phosphatidylinositol 4-kinase beta)
- PIP5K (EC 2.7.1.68): PF3D7_0110600 (phosphatidylinositol-4-phosphate 5-kinase)
- PI-PLC (EC 3.1.4.11): PF3D7_1013500 (phosphoinositide-specific phospholipase C)
- PKG (EC 2.7.11.12): PF3D7_1436600 (cGMP-dependent protein kinase)
- PPM1 (EC 3.1.3.16): PF3D7_0410300 (protein phosphatase PPM1, putative)
- Puf2: PF3D7_0417100 (mRNA-binding protein PUF2)
